# Hepatitis C virus RNA-dependent RNA polymerase
KEGG ortholog K22472
Symbol: NS5B
EC: 2.7.7.48

Pathways
* Viral genome structure (map03230)
* Viral replication (map03240)
* Virion - Hepatitis viruses (map03272)
* Hepatitis C (map05160)

Functional classification
* KEGG Orthology (KO) > Brite Hierarchies > Viral protein families > Viral proteins
* Enzymes > 2. Transferases > 2.7  Transferring phosphorus-containing groups > 2.7.7  Nucleotidyltransferases > 2.7.7.48  RNA-directed RNA polymerase
* Viral proteins > +ssRNA viruses > Hepatitis C virus (Hepacivirus C)

Cross-references
* GO: 0003968

References
* Marascio N et al. Update on different aspects of HCV variability: focus on NS5B polymerase. BMC Infect Dis 14 Suppl 5:S1 (2014) doi:10.1186/1471-2334-14-S5-S1
* Scheel TK and Rice CM. Understanding the hepatitis C virus life cycle paves the way for highly effective therapies. Nat Med 19:837-49 (2013) doi:10.1038/nm.3248
